Glutamate Metabolism in an organism that the file does not name
Subsystem of OptFlux repository model iCce806, a genome-scale metabolic model of an organism that the file does not name. It holds 7 reactions and 8 genes.

1. glutamate_racemase (r_GLUR), EC 5.1.1.3
   D Glutamate ⇌ L Glutamate  (cytosol)
   Genes: cce_2466

2. glutamine_synthetase (r_GLNS), EC 6.3.1.2
   ATP + L Glutamate + Ammonium → ADP + L Glutamine + H+ + Phosphate  (cytosol)
   Genes: cce_4432

3. glutamine fructose 6 phosphate transaminase (r_GF6PTA), EC 2.6.1.16
   D Fructose 6 phosphate + L Glutamine → D Glucosamine 6 phosphate + L Glutamate  (cytosol)
   Genes: cce_1266

4. Glutamyl tRNA synthetase (r_GLUTRS), EC 6.1.1.17
   ATP + L Glutamate + tRNA Glu HOX → AMP + L Glutamyl tRNAGlu + Diphosphate  (cytosol)
   Genes: cce_1758

5. Glutamyl tRNA Gln ligase (r_GLUTRS1), EC 6.1.1.17
   ATP + L Glutamate + tRNAGln HOX → AMP + L Glutamyl tRNAGln + Diphosphate  (cytosol)

6. glutaminyl tRNA synthase glutamine hydrolysing (r_GLUADT1), EC 6.3.5.7
   ATP + L Glutamine + L Glutamyl tRNAGln + H2O → ADP + L Glutaminyl tRNAGln + L Glutamate + H+ + Phosphate  (cytosol)
   Genes: cce_1674 and cce_0284 and cce_1710

7. NAD synthase glutamine hydrolysing (r_NADS2), EC 6.3.5.1
   ATP + Deamino NAD+ + L Glutamine + H2O → AMP + L Glutamate + H+ + Nicotinamide adenine dinucleotide + Diphosphate  (cytosol)
   Genes: cce_2756

Genes: cce_1266, cce_4432, cce_1674, cce_0284, cce_1710, cce_2466, cce_1758, cce_2756